Hydrogen sulfide biosynthesis in Yersinia pestis

Class: Sulfur metabolism

Sub-pathway: sulfite from sulfate
Step 1 of 3: Sulfate adenylyltransferase subunit 2, gene cysD (YPO3366), UniProt Q8ZBP1, EC 2.7.7.4
  sulfate + ATP + H(+) = adenosine 5'-phosphosulfate + diphosphate [RHEA:18133]
  Function: With CysN forms the ATP sulfurylase (ATPS) that catalyzes the adenylation of sulfate producing adenosine 5'-phosphosulfate (APS) and diphosphate, the first enzymatic step in sulfur assimilation pathway. APS synthesis involves the formation of a high-energy phosphoric-sulfuric acid anhydride bond driven by GTP hydrolysis by CysN coupled to ATP hydrolysis by CysD.
  Evidence for the pathway: by sequence model
Step 1 of 3: Sulfate adenylyltransferase subunit 1, gene cysN (YPO3365), UniProt Q8ZBP2, EC 2.7.7.4
  sulfate + ATP + H(+) = adenosine 5'-phosphosulfate + diphosphate [RHEA:18133]
  Function: With CysD forms the ATP sulfurylase (ATPS) that catalyzes the adenylation of sulfate producing adenosine 5'-phosphosulfate (APS) and diphosphate, the first enzymatic step in sulfur assimilation pathway. APS synthesis involves the formation of a high-energy phosphoric-sulfuric acid anhydride bond driven by GTP hydrolysis by CysN coupled to ATP hydrolysis by CysD.
  Evidence for the pathway: by sequence model
Step 2 of 3: Adenylyl-sulfate kinase, gene cysC (YPO3364), UniProt Q8ZBP3, EC 2.7.1.25
  adenosine 5'-phosphosulfate + ATP = 3'-phosphoadenylyl sulfate + ADP + H(+) [RHEA:24152]
  Evidence for the pathway: by sequence model

Sub-pathway: hydrogen sulfide from sulfite (NADPH route)
Step 1 of 1: Sulfite reductase [NADPH] hemoprotein beta-component, gene cysI (YPO3371), UniProt Q8ZBN7, EC 1.8.1.2
  hydrogen sulfide + 3 NADP(+) + 3 H2O = sulfite + 3 NADPH + 4 H(+) [RHEA:13801]
  Cofactors: siroheme, [4Fe-4S] cluster
  Function: Component of the sulfite reductase complex that catalyzes the 6-electron reduction of sulfite to sulfide. This is one of several activities required for the biosynthesis of L-cysteine from sulfate.
  Evidence for the pathway: by sequence model
Step 1 of 1: Sulfite reductase [NADPH] flavoprotein alpha-component, gene cysJ (YPO3372), UniProt Q8ZBN6, EC 1.8.1.2
  hydrogen sulfide + 3 NADP(+) + 3 H2O = sulfite + 3 NADPH + 4 H(+) [RHEA:13801]
  Cofactors: FAD, FMN
  Function: Component of the sulfite reductase complex that catalyzes the 6-electron reduction of sulfite to sulfide. This is one of several activities required for the biosynthesis of L-cysteine from sulfate. The flavoprotein component catalyzes the electron flow from NADPH -> FAD -> FMN to the hemoprotein component.
  Evidence for the pathway: by sequence model
